SRI: pathway-derived functional interactions
Reactome functional interaction network. Organism: Homo sapiens.

- SRI acts on [activation] ASPH, ATP2A1, ATP2A2, ATP2A3, CALM3, FKBP1B, RYR1, RYR2, RYR3, SLC8A1, SLC8A2, SLC8A3, TRDN.
- SRI acts on and is inhibited (-) by [activation, inhibition] CLIC2, SLN.
- SRI is functionally linked, without direction, to [same reaction] CAMK2A, CAMK2B, CAMK2D, CAMK2G.
- SRI is inhibited by (-) [inhibition] PLN.